Organism: Mus musculus

Ligands in cell-cell communication lists:
1. Sftpd (Pulmonary surfactant-associated protein D): listed by ConnectomeDB2025, LIANA mouse consensus; inferred from the human pair; PMID 24585933
2. Adipoq (Adiponectin): listed by ConnectomeDB2025; inferred from the human pair; PMID 34403808
3. Angptl1 (Angiopoietin-related protein 1): listed by ConnectomeDB2025; inferred from the human pair; PMID 22660330
4. Angptl7 (Angiopoietin-related protein 7): listed by ConnectomeDB2025; inferred from the human pair; PMID 22660330
5. C1qa (Complement C1q subcomponent subunit A): listed by ConnectomeDB2025; inferred from the human pair; PMID 28325905
6. C1qb (Complement C1q subcomponent subunit B): listed by ConnectomeDB2025; inferred from the human pair; PMID 28325905
7. C1qc (Complement C1q subcomponent subunit C): listed by ConnectomeDB2025; inferred from the human pair; PMID 28325905
8. Col17a1 (Collagen alpha-1(XVII) chain): listed by ConnectomeDB2025; inferred from the human pair; PMID 16754721
9. Col1a1 (Collagen alpha-1(I) chain): listed by ConnectomeDB2025; inferred from the human pair; PMID 16754721
10. Col3a1 (Collagen alpha-1(III) chain): listed by ConnectomeDB2025; inferred from the human pair; PMID 16754721
11. Colec12 (Collectin-12): listed by ConnectomeDB2025; inferred from the human pair; PMID 34260887
12. Gp49a: listed by LIANA mouse consensus
13. Lilrb4: listed by LIANA mouse consensus

Receptor: Lair1
Protein name: Leukocyte-associated immunoglobulin-like receptor 1